SNR38 (SGD:S000007301)
Organism: Saccharomyces cerevisiae S288C
Type: Gene Ontology causal activity model

Annotated activities:
- SNR38 acts in rRNA methylation [PMID 8674114]
- SNR38 has rRNA 2'-O-ribose methylation guide activity [PMID 8674114]
Other statements:
- SNR38 (located in nucleolus) [PMID 8674114]
- SNR38 (part of box C/D methylation guide snoRNP complex) [PMID 8674114]